# (E)-glutaconate CoA-transferase
KEGG reaction R04000

Equation
Acetyl-CoA + 2-Hydroxyglutarate <=> Acetate + 2-Hydroxyglutaryl-CoA

Compounds
* Acetyl-CoA (C00024, C23H38N7O17P3S)
* Acetate (C00033, C2H4O2)
* 2-Hydroxyglutarate (C02630, C5H8O5)
* 2-Hydroxyglutaryl-CoA (C03058, C26H42N7O20P3S)

Substrate-product pairs
* Acetyl-CoA / Acetate (RC00012)
* 2-Hydroxyglutarate / 2-Hydroxyglutaryl-CoA (RC00137)

Pathways
* Butanoate metabolism (map00650)
* Metabolic pathways (map01100)

Enzymes
* glutaconate CoA-transferase (EC 2.8.3.12)

Orthologs
* glutaconate CoA-transferase, subunit A (gctA, K01039)
* glutaconate CoA-transferase, subunit B (gctB, K01040)

Cross-references
* RHEA: 42079
